Text mining of the figure suggests these Homo sapiens genes: GMDS, NLRP5, WDTC1, FUT8

Caption: Overview of GDP-L-Fucose Biosynthesis showing the point of substrate deflection within the fucose de-novo synthesis pathway.
Paper: Biosynthetic pathway deflection – a new cell line engineering approach. Hans Henning von Horsten, et al. BMC Proc. 2011;5(Suppl 8):O4-O4. PMC3284884, F1
Pathway figure: Overview of GDP-L-Fucose Biosynthesis showing the point of substrate deflection within the fucose de-novo synthesis pathway
